AICAR transformylase / IMP cyclohydrolase (Bifunctional purine biosynthesis protein purH, purH, UniProt P15639)

Organism: Escherichia coli K-12
EC: 2.1.2.3; 3.5.4.10

Reactions catalysed:
AICAR + 10-Formyltetrahydrofolate => FAICAR + tetrahydropteroyl mono-L-glutamate
FAICAR <=> Inosinic acid + Water

Function:
Involved in IMP cyclohydrolase activity. 10-formyltetrahydrofolate + 5-amino-1-(5- phospho-D-ribosyl)imidazole-4-carboxamide = tetrahydrofolate + 5- formamido-1-(5-phospho-D-ribosyl)imidazole-4-carboxamide.